Target: SNN
Organism: Homo sapiens
Identifier: O75324
Protein name: Stannin

Regulation collected from pathway and interaction resources:
AR (Androgen receptor) regulates transcription of SNN [HTRIdb; PMID 20610535]

Intercellular roles and location: intracellular, transmembrane, transmembrane predicted